Reaction: trans,octacis-decaprenylphospho-beta-D-ribofuranose 5-phosphate:diphosphate phospho-alpha-D-ribosyltransferase
KEGG reaction R10095

[Equation]
Decaprenol phosphate + 5-Phospho-alpha-D-ribose 1-diphosphate <=> trans,octacis-Decaprenylphospho-beta-D-ribofuranose 5-phosphate + Diphosphate

[Compounds]
  Diphosphate (C00013, H4P2O7)
  5-Phospho-alpha-D-ribose 1-diphosphate (C00119, C5H13O14P3)
  Decaprenol phosphate (C02970, C50H83O4P)
  trans,octacis-Decaprenylphospho-beta-D-ribofuranose 5-phosphate (C20352, C55H92O11P2)

[Substrate-product pairs]
  Decaprenol phosphate / trans,octacis-Decaprenylphospho-beta-D-ribofuranose 5-phosphate (RC00005)

[Enzymes]
  decaprenyl-phosphate phosphoribosyltransferase (EC 2.4.2.45)

[Orthologs]
  decaprenyl-phosphate phosphoribosyltransferase (K14136)

[Cross-references]
  RHEA: 34070
